Reaction: NADH + H+ + 7,8-Didehydro-4,5-epoxy-3-methoxy-17-methoxy-(5_)-morphinan-6-one <-> NAD+ + Hydrocodone (SABIO-RK)
MetaNetX Reaction: MNXR133806

Pseudomonas putida: enzyme, morB (Q51990). Source: Purification and characterization of morphinone reductase from Pseudomonas putida M10 (PMID 8037698).
  - NADH + 7,8-Didehydro-4,5-epoxy-3-methoxy-17-methoxy-(5_)-morphinan-6-one => Hydrocodone + NAD+; pH 7, 30 °C; concentration(NADH) 0.0003 M, kcat 24 ± 1 s^-1, kcat/Km(7,8-Didehydro-4,5-epoxy-3-methoxy-17-methoxy-(5_)-morphinan-6-one) 9.3e+04 ± 9000 M^-1 s^-1, concentration(7,8-Didehydro-4,5-epoxy-3-methoxy-17-methoxy-(5_)-morphinan-6-one) 2e-05 to 0.00064 M, Vmax 0.0005833 ± 1.667e-05 katal g^-1, Km(7,8-Didehydro-4,5-epoxy-3-methoxy-17-methoxy-(5_)-morphinan-6-one) 0.00026 ± 2e-05 M
  - NADH + 7,8-Didehydro-4,5-epoxy-3-methoxy-17-methoxy-(5_)-morphinan-6-one => Hydrocodone + NAD+; pH 7, 30 °C; concentration(NADH) 4e-05 to 0.00032 M, Km(NADH) 5e-05 ± 3e-06 M, concentration(7,8-Didehydro-4,5-epoxy-3-methoxy-17-methoxy-(5_)-morphinan-6-one) 0.0003 M
  - 7,8-Didehydro-4,5-epoxy-3-methoxy-17-methoxy-(5_)-morphinan-6-one + NADH => NAD+ + Hydrocodone; inhibited by Cortisone; rate law Competitive inhibition; pH 7, 30 °C; concentration(NADH) 0.0003 M, concentration(Cortisone) 1.5e-05 to 4.5e-05 M, Ki(Cortisone) 3.5e-05 M
Also curated for: Pseudomonas putida EC - (PMID 8037698).